# SPOA0375 regulon

Organism: Roseovarius sp. 217
Source: RegPrecise 3
Regulator type: Transcription factor
Size: 5 genes in 2 operons
Method: comparative genomics reconstruction; positions are relative to the first gene's start codon

Regulated operons:
- COG596 (MhpC)-COG1012 (PutA). Site: CTGTCCCTTC-(12)-CTGTCTCTCG at -233 (score 8.4). Genes: COG596 (MhpC) (ROS217_02030): Epoxide hydrolase domain protein; COG1012 (PutA) (ROS217_02025): NAD-dependent Aldehyde dehydrogenase (EC 1.2.1.3).
- ROS217_02040-ROS217_02045-ROS217_02050. Site: CTGTCCCCTT-(12)-CTGTCCCTTC at -139 (score 9.2). Genes: ROS217_02040: TRAP-type C4-dicarboxylate transport system, periplasmic component; ROS217_02045: TRAP-type C4-dicarboxylate transport system, large permease component; ROS217_02050: TRAP-type C4-dicarboxylate transport system, small permease component.

Regulator family: GntR/Others
Regulator locus tag: ROS217_02035
Regulog: SPOA0375 - Rhodobacterales
